Ortholog: hydroxylamine reductase
KEGG ortholog K05601
Symbol: hcp
EC: 1.7.99.1

[Reactions catalysed]
* Ammonia + NAD+ + H2O <=> Hydroxylamine + NADH + H+ (R00143)

[Pathways]
* Nitrogen metabolism (map00910)
* Metabolic pathways (map01100)

[Functional classification]
* Enzymes > 1. Oxidoreductases > 1.7  Acting on other nitrogenous compounds as donors > 1.7.99  With unknown physiological acceptors > 1.7.99.1  hydroxylamine reductase

[Genes in model organisms]
* Escherichia coli K-12 MG1655: hcp

[Cross-references]
* COG: COG1151
* GO: 0050418

[References]
* Wolfe MT et al. Hydroxylamine reductase activity of the hybrid cluster protein from Escherichia coli. J Bacteriol 184:5898-902 (2002) doi:10.1128/JB.184.21.5898-5902.2002
